microprocessor complex subunit DGCR8
KEGG ortholog K18419
Symbol: DCGR8

Diseases
* Velocardiofacial syndrome (H01004)

Functional classification
* KEGG Orthology (KO) > Brite Hierarchies > Protein families: genetic information processing > Chromosome and associated proteins
* Chromosome and associated proteins > Eukaryotic type > Gene silencing > microRNA pathway > Microprocessor complex

Genes in model organisms
* Homo sapiens (human): DGCR8
* Mus musculus (house mouse): Dgcr8
* Drosophila melanogaster (fruit fly): pasha
* Caenorhabditis elegans (nematode): pash-1
* Rattus norvegicus (rat): Dgcr8
* Danio rerio (zebrafish): dgcr8

References
* Han J et al. The Drosha-DGCR8 complex in primary microRNA processing. Genes Dev 18:3016-27 (2004) PMID:15574589
* Faller M et al. Heme is involved in microRNA processing. Nat Struct Mol Biol 14:23-9 (2007) PMID:17159994
